Kinetochore microtubule attachment
KEGG network element N01535, Homo sapiens
Type: Reference

Definition:
(CENPF,BUBR1) == CENPE == microtubule

Steps:
Step 1: (CENPF,BUBR1) (CENPF, BUB1B) forms a complex with CENPE.
Step 2: CENPE forms a complex with microtubule ((TUBA1A, TUBA1B, TUBA1C, TUBA3C, TUBA3D, TUBA3E, TUBA4A, TUBA8)+(TUBB, TUBB1, TUBB2A, TUBB2B, TUBB3, TUBB4A, TUBB4B, TUBB6, TUBB8)).

Genes:
* CENPF; centromere protein F (GeneID 1063)
* BUB1B; BUB1 mitotic checkpoint serine/threonine kinase B (GeneID 701)
* CENPE; centromere protein E (GeneID 1062)
* TUBA1A; tubulin alpha 1a (GeneID 7846)
* TUBA1B; tubulin alpha 1b (GeneID 10376)
* TUBA1C; tubulin alpha 1c (GeneID 84790)
* TUBA3C; tubulin alpha 3c (GeneID 7278)
* TUBA3D; tubulin alpha 3d (GeneID 113457)
* TUBA3E; tubulin alpha 3e (GeneID 112714)
* TUBA4A; tubulin alpha 4a (GeneID 7277)
* TUBA8; tubulin alpha 8 (GeneID 51807)
* TUBB; tubulin beta class I (GeneID 203068)
* TUBB1; tubulin beta 1 class VI (GeneID 81027)
* TUBB2A; tubulin beta 2A class IIa (GeneID 7280)
* TUBB2B; tubulin beta 2B class IIb (GeneID 347733)
* TUBB3; tubulin beta 3 class III (GeneID 10381)
* TUBB4A; tubulin beta 4A class IVa (GeneID 10382)
* TUBB4B; tubulin beta 4B class IVb (GeneID 10383)
* TUBB6; tubulin beta 6 class V (GeneID 84617)
* TUBB8; tubulin beta 8 class VIII (GeneID 347688)

Network maps:
* Regulation of kinetochore-microtubule interactions (nt06515)

References:
* Yu KW et al. Mechanisms of kinesin-7 CENP-E in kinetochore-microtubule capture and chromosome alignment during cell division. Biol Cell 111:143-160 (2019) PMID:30784092
* Craske B and Welburn JPI. Leaving no-one behind: how CENP-E facilitates chromosome alignment. Essays Biochem 64:313-324 (2020) PMID:32347304
